Type: small molecule
Organism: Homo sapiens

Curated causal relations that act on it:
1. ECHS1 (Enoyl-CoA hydratase, mitochondrial) up-regulates the quantity of [this small molecule] by chemical modification.
  Evidence (PMID 40804397; Homo sapiens): The ECHS1 (short-chain enoyl-CoA hydratase 1) gene is critical for mitochondrial fatty acid β-oxidation and branched-chain amino acid metabolism. In particular, enzymatic assays and molecular characterization from the late 20th to early 21st century confirmed that ECHS1 catalyzes the hydration of short-chain enoyl-CoA, a key step in mitochondrial β-oxidation, essential for metabolic stability.
2. trans-dodec-2-enoyl-CoA(4-) (small molecule) up-regulates the quantity of [this small molecule] as its precursor.
  Evidence (PMID 40804397; Homo sapiens): The ECHS1 (short-chain enoyl-CoA hydratase 1) gene is critical for mitochondrial fatty acid β-oxidation and branched-chain amino acid metabolism. In particular, enzymatic assays and molecular characterization from the late 20th to early 21st century confirmed that ECHS1 catalyzes the hydration of short-chain enoyl-CoA, a key step in mitochondrial β-oxidation, essential for metabolic stability.
3. HADH (Hydroxyacyl-coenzyme A dehydrogenase, mitochondrial) down-regulates the quantity of [this small molecule] by chemical modification.
  Evidence (PMID 16176262; Homo sapiens): 3-Hydroxyacyl-CoA dehydrogenase (HAD) functions in mitochondrial fatty acid beta-oxidation by catalyzing the oxidation of straight chain 3-hydroxyacyl-CoAs.

Regulated entity: (S)-3-hydroxylauroyl-CoA
Identifier: CHEBI:27668